Reaction: L methionine R oxide (MNXM8825) [side 1] = L methionine R oxide (MNXM8825) [side 2]
Mass and charge balanced. Transport between compartments.

The same reaction in each source database:
- BiGG: L methionine R oxide C5H11NO3S [model boundary] = L methionine R oxide C5H11NO3S [extracellular]

Names: L methionine R oxide exchange

Source identifiers: BiGG EX_metox__R_e
MetaNetX MNXR143032
